Receptor: Il11ra1+Il6st
Organism: Mus musculus

Ligands in cell-cell communication lists:
1. Il11 (Interleukin-11): listed by CellChatDB v2, LIANA mouse consensus; IL6 signalling; secreted signaling; KEGG: mmu04060